Possible Homo sapiens genes, matched automatically to the figure's text: RHOA, SAMD9L, RAB35, RAB27A
Possible Mus musculus genes, matched automatically to the figure's text: Rhoa, Rab35, Rab27a

Caption: Schematic of extracellular vesicle (EV) biogenesis and signaling between neighboring cells. Generation of EVs from a host cell, depicting small (sEV; 40–200 nm), and medium to large (m/lEV; 0.2–1 µm) EVs and apoptotic bodies (1–5 µm). sEVs find their origin in the early endosomal compartment which give rise to multivesicular bodies (MVBs). MVBs fuse with the plasma membrane to secrete sEVs. Biogenesis of sEVs can occur via the endosomal sorting complex related to transport (ESCRT)-dependent pathway or ESCRT-independent pathway. Release of sEVs involves proteins such as RabGTPases (e.g., Rab11, Rab35, Rab27a/27b). Cargo in MVBs fated for degradation are processed via lysosomes. m/lEVs are released by budding of the plasma membrane regulated by proteins including Arf6 and RhoA GTPase, while dying cells undergo blebbing and form cell protrusions to release apoptotic bodies. Exomeres (~35 nm) are also released by cells via unknown mechanisms. A magnified sEV is presented on the right, demonstrating commonly found sEV cargo (DNA, messenger RNA (mRNA), microRNA (miRNA), non-coding RNA (ncRNA), long non-coding RNA (lncRNA), proteins, enzymes, heat shock proteins). Recipient cells internalize sEVs via endocytosis.
Paper: The Emerging Role of Extracellular Vesicles in the Glioma Microenvironment: Biogenesis and Clinical Relevance. Anjali Balakrishnan, et al. Cancers (Basel). 2020 Jul;12(7):1964. PMC7409063, F1
Pathway figure: Extracellular vesicle (EV) biogenesis and signaling between neighboring cells
